Pathway figure: A, JAK-STAT signaling pathway in interaction network
Paper: Gene Expression Profiling of Human Kidneys Undergoing Laparoscopic Donor Nephrectomy. Ya-hong Xu, et al. JSLS. 2014 Jan-Mar;18(1):102-109. PMC3939323, Figure 3
Possible Homo sapiens genes, matched automatically to the figure's text: CBL, EPO, STAM, PIM1, IL6

Caption: A, JAK-STAT signaling pathway in interaction network. B, Working hypothesis, showing signal transduction process in pathway. The yellow boxes in A represent the DEGs.
